Ganglioside GT1a (d18:1(4E))
============================

SwissLipids class SLM:000389695.
Abbreviation: GT1a (d18:1(4E))
Synonyms: alpha-N-acetylneuraminosyl-(2->8)-alpha-N-acetylneuraminosyl-(2->3)-beta-D-galactosyl-(1->3)-N-acetyl-beta-D-galactosaminyl-(1->4)-[alpha-N-acetylneuraminosyl-(2->3)]-beta-D-galactosyl-(1->4)-beta-D-glucosyl-(1<->1')-ceramide | alpha-N-acetylneuraminosyl-(2->8)-alpha-N-acetylneuraminosyl-(2->3)-beta-D-galactosyl-(1->3)-N-acetyl-beta-D-galactosaminyl-(1->4)-[alpha-N-acetylneuraminosyl-(2->3)]-beta-D-galactosyl-(1->4)-beta-D-glucosyl-(1<->1')-N-acyl-sphing-4-enine | Ganglioside GT1a (d18:1(4E))
Parent class: Ganglioside GT1a
Formula: C78H127N5O47R
SMILES: CCCCCCCCCCCCC\C=C\[C@@H](O)[C@H](CO[C@@H]1O[C@H](CO)[C@@H](O[C@@H]2O[C@H](CO)[C@H](O[C@@H]3O[C@H](CO)[C@H](O)[C@H](O[C@@H]4O[C@H](CO)[C@H](O)[C@H](O[C@@]5(C[C@H](O)[C@@H](NC(C)=O)[C@@H](O5)[C@H](O)[C@@H](CO)O[C@@]5(C[C@H](O)[C@@H](NC(C)=O)[C@@H](O5)[C@H](O)[C@H](O)CO)C([O-])=O)C([O-])=O)[C@H]4O)[C@H]3NC(C)=O)[C@H](O[C@@]3(C[C@H](O)[C@@H](NC(C)=O)[C@@H](O3)[C@H](O)[C@H](O)CO)C([O-])=O)[C@H]2O)[C@H](O)[C@H]1O)NC([*])=O
ChEBI: CHEBI:78447
Lipid structures in the class: 85
PMIDs: 11980897, 8706663, 8910600, 9199191